Target: TAS1R2
Organism: Homo sapiens
Identifier: Q8TE23
Protein name: Taste receptor type 1 member 2

Regulation collected from pathway and interaction resources:
Signalling regulators without a cited paper, each activates TAS1R2: LTA, TNFSF14 [KEGG]

Intercellular roles and location: cell surface, extracellular, plasma membrane, plasma membrane transmembrane, receptor, transmembrane